Reaction class: C1y-C1z:*-C1a:C1a+C1y+C1y-C1a+C1y+C1y; C1y-C1z:*-C1a:C1x+C1z+C2y-C1x+C1z+C2y
KEGG reaction class RC01953 (atom-type changes at the reaction centre, the different atoms and the matched atoms)

Substrate-product pairs:
* 24,25-Dihydrolanosterol / 4alpha-Methylcholesta-8-en-3beta-ol

Reactions:
* 24,25-Dihydrolanosterol + NADPH <=> 4alpha-Methylcholesta-8-en-3beta-ol + NADP+ (R04670)
